A KEGG ortholog group

The ortholog described above: sarcolemmal membrane-associated protein
KEGG ortholog K27963
Symbol: SLMAP

Genes in model organisms:
  Homo sapiens (human): SLMAP
  Mus musculus (house mouse): Slmap
  Drosophila melanogaster (fruit fly): Slmap
